MNXR205490: reaction in the MetaNetX namespace

Reaction: NADH (MNXM10) + 5 H(+) (MNXM1) + 3-Oxoheptanoyl Coenzyme A (MNXM744550) = 3-hydroxyheptanoyl-CoA (MNXM1554522) + NAD(+) (MNXM8)
Mass and charge balanced.
Compounds:
- NADH (MNXM10; chebi:57945), C21H27N7O14P2, charge -2, SMILES NC(=O)C1=CN([C@@H]2O[C@H](COP(=O)([O-])OP(=O)([O-])OC[C@H]3O[C@@H](N4C=NC5=C4N=CN=C5N)[C@H](O)[C@@H]3O)[C@@H](O)[C@H]2O)C=CC1
- H(+) (MNXM1; mnx:PROTON), H, charge 1, SMILES [H+]
- 3-Oxoheptanoyl Coenzyme A (MNXM744550; biggM:M00877), C28H42N7O18P3S, charge -4, SMILES CCCCC(=O)CC(=O)SCCNC(=O)CCNC(=O)[C@H](O)C(C)(C)COP(=O)([O-])OP(=O)([O-])OC[C@H]1O[C@@H](N2C=NC3=C(N)N=CN=C32)[C@H](O)[C@@H]1OP(=O)([O-])[O-]
- 3-hydroxyheptanoyl-CoA (MNXM1554522; hmdb:HMDB0301434), C28H48N7O18P3S, charge 0, SMILES CCCCC(O)CC(=O)SCCNC(=O)CCNC(=O)C(O)C(C)(C)COP(=O)(O)OP(=O)(O)OCC1OC(N2C=NC3=C(N)N=CN=C32)C(O)C1OP(=O)(O)O
- NAD(+) (MNXM8; chebi:57540), C21H26N7O14P2, charge -1, SMILES NC(=O)C1=CC=C[N+]([C@@H]2O[C@H](COP(=O)([O-])OP(=O)([O-])OC[C@H]3O[C@@H](N4C=NC5=C4N=CN=C5N)[C@H](O)[C@@H]3O)[C@@H](O)[C@H]2O)=C1

The same reaction in each source database:
- VMH HMR_3200: Nicotinamide adenine dinucleotide + 3-Hydroxyheptanoyl Coenzyme A => h + Nicotinamide adenine dinucleotide - reduced + 3-Oxoheptanoyl Coenzyme A
